ROX1 regulon (part 2 of 4)
Saccharomyces cerevisiae S288c, YEASTRACT+

Systematic name: YPR065W
Product: Rox1p
Targets: 5140 genes: 429 with DNA binding evidence, 5047 with expression evidence, 336 with both
Sign: positive means that the factor raises the gene's expression

TMA17, KIN28, PHO2, QRI1, POL3, DUN1, BUG1, SNU23, RPN6, PMT1, PMT5, SRP14, UBX3, RAM1, NUR1, ASM4, YDL086W, YDL085C-A, SUB2, RPP1A, THI3, MDH3, VAM6, RXT3, BRE1,
AHK1, YET3, CBS1, COX9, IDP1, UBC9, SYO1, TSR1, USO1, MBP1, PSA1, MCH1, STP4, SIT4, NPC2, MRP10, FAD1, NAT1, PUS9, GPR1, DBP10, PRP9, MRX9, RTK1, GPD1,
GPM2, RPN4, OSH2, ERP3, TSC13, SLX5, YDL012C, GRX6, APC11, RPT2, PTC1, MED2, ATP16, MCD1, NHP10, RMD1, NTH1, YRB1, MAF1, SOK1, TRP1, SNQ2, RAD61, KCS1, DAS2,
FAL1, ATG31, SES1, NSI1, VPS54, REG1, MIX14, PST2, MRH1, LYS14, ARO3, EHD3, KRS1, ENA2, ENA1, RSM10, HEM13, RPC11, BAP3, HEM12, DET1, DBF4, CDC34, PST1, EMC10,
YOS9, TGL2, UBC5, YDR061W, LCB2, AIM7, RPS13, OCA6, DOA4, IPT1, SNF11, TPS2, PPH3, PET100, TFB5, VPS41, PDC2, RRP8, TVP23, SSS1, RRP1, VTC5, ILT1, RLI1, UBC13,
DNF2, YDR094W, GIS1, MSH6, GRX3, BMH2, TVP15, ARX1, STE5, TMS1, TMN2, TRS85, YDR109C, ALT2, PDS1, MRPL1, TMA64, VBA4, TRM1, KIN1, ARO1, MTC5, SAC6, YDR131C, YCF1,
RGP1, HPR1, MTQ2, DOP1, PEX7, MKC7, TAF12, SWI5, EKI1, KGD2, CTH1, GIR2, ENT5, RPA14, HOM2, SAC3, SSY1, ACL4, NBP2, CWC15, SEC5, TAF10, CDC37, STB3, SEC7,
HSP42, SUP35, ARG82, HMO1, RSM24, UBC1, SDH4, NVJ3, CDC1, PLP1, ATC1, SND1, CCT6, SLY1, RVB1, HST4, NUP42, CAB5, RKM2, VPS64, SPC19, RAV2, COQ4, MSC2, EBS1,
UME6, MSS4, CPP2, GCD6, TCP1, UPC2, ADR1, RAD9, MFB1, GTB1, YDR222W, HTB1, HTA1, ADK1, SIR4, PCF11, COX20, HEM1, RTN1, LYS4, PRP42, FMN1, MRPL7, SEC26, SNU56,
PRP28, PEX5, MNN10, TRS23, YDR248C, PAM1, CHL4, HSP78, SWM1, EXG2, YDR262W, AKR1, CIA1, CCC2, GLO2, TLD1, PMP3, RNH202, PHM6, MRX10, GCN2, DPP1, MGP12, INM2, NSE3,
RTT103, HRQ1, SRP101, SSD1, MHR1, SUR2, ATP5, CFT1, GPI11, RSC3, CPR5, HNT2, PFU1, PMT7, SRB7, GIC2, SUM1, SSF2, PIB1, OMS1, MCM21, YFT2, SWA2, ASP1, MRPL35,
TIM11, UTP4, YCG1, YSP2, SKP1, UBX5, GPI8, RQC1, SWR1, MSN5, MRX8, MRPS28, FCF1, HXT7, HXT6, SVF1, MRP1, YPS7, ATP22, SBE2, YPQ2, TRR1, TRP4, SPC110, CNL1,
GGA1, TFC6, ESC2, CDC40, KEI1, YPR1, XRS2, DXO1, CTS2, FRQ1, BCS1, ARH1, ATP17, RGA2, SDH6, ARO10, ATO3, EFT2, RVS167, SAC7, UBA2, IAT4, SPT3, SHE9, RPT3,
SXM1, NCB2, UTP5, HPT1, URH1, RPB7, PDR15, STE14, DFM1, ERD1, YDR415C, SYF1, SIP1, CAD1, DYN2, RPN9, BNA7, TIF35, CYM1, NPL3, YDR433W, GPI17, PPM1, THI74, LRS4,
DOT1, APT2, SSN2, YDR444W, ADA2, UTP6, RPS18A, YHP1, PPN1, TSA2, GUK1, NHX1, TOM1, PFA5, MFA1, SPP41, RMT2, PKH3, TLG1, SDC1, UGO1, TRS31, PRP3, YDR474C, YDR476C,
SNF1, SNM1, DIG2, PHO8, KRE2, VPS72, RIB3, SLD5, PKH1, IZH1, RSM28, VPS3, PUF6, ITR1, SEC20, LCD1, SAM2, LPP1, SPG3, PSP1, GMC1, GIN4, GNP1, SDH7, EMI1,
GRX2, YDR514C, SLF1, EMI2, GRH1, EUG1, FPR2, URC2, AGE1, RBA50, QCR7, APA2, CAB1, HSP31, PAD1, FDC1, YDR541C, YRF1-1, YEL075W-A, YEL075C, YEL074W, YEL068C, HPA3, SIT1, PRB1,
PCM1, HAT2, POL5, MAK10, AFG1, VMA8, RML2, TCA17, FRD1, GLY1, GTA1, GDA1, UTR2, UTR4, RAD23, HYP2, MCM3, SPF1, BUD16, VMA3, YEL025C, RIP1, TIM9, GTT3, NPP2,
EDC3, VAC8, GCN4, MIT1, YEA6, VAB2, YEA4, GIM4, WBP1, IRC22, MNN1, NOP16, PMI40, FMP52, YND1, NUG1, TMA20, SEC3, NTF2, YER010C, PRE1, PRP22, HEM14, BIM1, AFG3,
ISC1, SBH2, GPA2, RPN3, SRB4, PRO3, YAT2, GCD11, CHO1, GAL83, SMB1, CHZ1, YPT31, FIR1, EDC2, ARB1, GLN3, MXR1, SAH1, ERG28, SAP1, CAJ1, ISD11, TPA1, RSM18,
HOM3, PIC2, HIS1, FCY2, HMF1, PCL6, FCY21, THO1, VHR2, ICL1, RGI1, ARG56, RNR1, TDA2, VTC1, ALD5, YOS1, PTP3, YER076C, MRX1, ICP55, YER079W, AIM9, SER3, GET2,
ILV1, SBH1, DOT6, PTC2, TRP2, MET6, IES5, TSC11, PUP3, PRS2, UBC6, NUP157, GLE2, FLO8, SWI4, TMN3, BOI2, SPR6, SLX8, SHO1, AVT6, SCS2, GLO3, YCK3, DSE1,
RSP5, NSA2, LCP5, SAK1, COM2, PMD1, GLC7, YER134C, GDI1, EMP65, COX15, UBP5, LSM5, SCC4, SPT15, PEA2, SPI1, UBP3, YER152C, OXA1, BEM2, MYG1, COG3, GCG1, CHD1,
DNF1, BCK2, RPH1, RAD3, BRR2, RAD24, GRX4, ISC10, FMP10, FAU1, YER186C, YRF1-2, YFL065C, COS4, AAD16, AAD6, ALR2, SWP82, EMP47, RGD2, SEC53, FET5, YPT1, TUB2, RPO41,
MOB2, RIM15, CAK1, CAF16, GYP8, STE2, BST1, BUD27, FRS2, PAU5, LPD1, GNA1, HSP12, WWM1, CDC4, SMC1, BLM10, SEC4, VTC2, SPB4, DEG1, NIC96, YPI1, YFR006W, GCN20,
UBP6, MIC19, CMK1, GSY1, YFR018C, FAB1, CSS2, ATG18, ROG3, LSB3, HIS2, CDC14, MET10, SMC2, QCR6, RSC8, IRC5, OSW7, SAP155, ERJ5, KEG1, DUG1, MRX20, BNA6, KGD4,
PRE4, RET2, RPN12, HXK1, IRC7, MNT2, ADH4, ZRT1, HXK2, RTG2, PDE1, BRR6, RAI1, GUS1, TAD1, ANK1, KAP114, CSE1, MTO1, SEC15, TAN1, SAP4, SHE10, OST5, VRG4,
SDT1, NIF3, MDM34, SKI8, NCS6, MIG2, SPT16, CHC1, KEX1, MCM6, EMP24, MDS3, DSD1, COX13, CDC55, COX4, TPN1, GTS1, MPT5, XRN1, NUP49, ROK1, SUA5, PMR1, CUP2,
RAD54, SUT1, YIP5, AIM14, YGL159W, ARI1, AMS1, CDC43, PEX14, NUT1, INO80, ARO2, TIP20, ROG1, MRF1, HUL5, FLC3, SEC27, PCL10, ITC1, CEG1, RSM23, SCS3, MET13, MON1,
NAB2, PRP43, COQ8, CDC20, SNF4, YGL114W, TAF6, NSA1, RMD9, MLC1, YGK1, SEH1, LSG1, USE1, SRM1, VPS45, PAN2, SPC105, NUP145, NBP35, MMS2, MAD1, GUP1, SCY1, MIY3,
MPC1, KXD1, DBP3, HNM1, RPL7A, HSF1, YGL072C, RPB9, MNP1, NPY1, SGF73, ALG2, MRH4, PUS2, PYC1, YBP2, GEP7, SDS23, OLE1, ERV14, PRM8, TYW3, RPT6, HEM2, YGL039W,
OCH1, PNC1, VIR1, SCW11, CWH41, PIB2, STT3, ALK1, GET1, CKB1, ATE1, KAP122, PUF4, PDR1, ERG4, PMA1, PMC1, COG7, RPN14, CDH1, ERP6, ERG26, SWC4, CUL3, ECT1,
STF2, SEC9, NMA2, YGR011W, MSB2, EAT1, UGA1, YGR026W, RPS25A, MSP1, ERV1, POP6, IMO32, GSC2, TIM21, RPL26B, CAX4, ACB1, ORM1, KSS1, BUD9, RME1, TAM41, TFC4, SCM4,
MUP1, RSC1, LST7, ERG25, ADE6, COX18, SPT4, VHT1, ENV11, UPF3, SMD1, PEX8, TWF1, TOM20, MRP13, PIL1, NNF2, UTP22, PRP31, DBF2, RRP46, ASK10, ESP1, TEL2, MDR1,
SRB5, VMA21, VOA1, CLB1, YGR111W, DAM1, SPT6, YGR117C, COG2, YGR122W, PPT1, VSB1, UTP8, YGR130C, PHB1, CAF130, PRE9, LSB1, YGR137W, TPO2, CBF2, SKN1, NAT2, RPL24B, GPC1,
CCM1, RSR1, PTI1, CHO2, MTR3, RTS3, GTR2, TRS65, CLC1, YIP1, RBG2, CBP4, ERG1, ATF2, RNR4, TIM13, QCR9, UBR1, TFG1, CRH1, HIP1, PDX1, XKS1, SKI6, YPP1,
PMT6, ELP2, YGR201C, YCH1, ADE3, TDA10, CIR1, SER2, TRX2, YGR210C, ZPR1, RSM27, CCH1, CRM1, MRPL9, TOS2, PET54, HSV2, DIE2, NAS6, PHO81, YHB1, MIC26, PEX21, PFK1,
LSC2, BRF1, RIE1, NOP19, GCN5, PUP2, COQ6, MTM1, APL6, BUD32, SAY1, YGR266W, FOL2, HUA1, YTA7, SLH1, RNH70, CAB4, SCW4, YOR1, BGL2, UPA1, ERV29, ZUO1, COS6,
YRF1-3, YHL049C, COS8, ARN1, EFM1, VMR1, SBP1, RPL8A, ECM29, OCA5, RIM101, YHL026C, NPR3, AIM17, YHL017W, PRS3, STE20, MRP4, LAG1, RPL14B, OSH7, QCR10, TCD1, GPA1, TIM10,
STP2, ERG11, SOD2, TDA3, VPS29, YSC84, YSC83, ARG4, DED81, YHR020W, MAS2, VMA16, RPN1, DAP2, YHI9, SLT2, RRM3, ERC1, PUT2, MSC7, VMA10, BCD1, SRB2, NCP1, DOG2,
DDE1, INM1, YHK8, SMF2, COX6, YHR054C, RSC30, CPR2, MED6, GIC1, PAN5, SSZ1, RRP3, SSF1, DYS1, RRP4, PCL5, ERG7, OSH3, QNS1, PPE1, PTC7, YHR078W, IRE1, LAM4,
SAM35, STE12, IPI1, NAM8, RTC3, YNG2, HXT4, SFB3, TRA1, GEP4, BIG1, SBE22, GRE3, CDC12, GGA2, ERP5, YHR112C, APE4, BZZ1, DMA1, COX23, TOM71, ORC6, SET1, MSH1,
LSM12, CIA2, EPT1, YHS7, ARP1, YHR131C, ECM14, IGO2, NSG1, ARO9, YHR138C, DSE2, DCD1, MRPL6, IMP3, SKG6, MTC6, RTT107, LAM1, YAP1801, MPC2, SOL3, DNA2, PRP8, CTR2,
OYE2, SVP26, GND1, KOG1, GPI16, MDM31, NVJ1, UTP9, AIM18, AIM46, PPX1, MNL1, SCH9, SET5, BAT1, YHR218W, YHR219W, YIL177C, VTH1, IMA3, CSS1, SUC2, SMU2, COA1, UBP7,
GUT2, RRD1, VPR1, ESL1, SLN1, PAN6, NDC80, CCT2, TMA108, OM45, FLX1, RPL16A, FKH1, ASG1, TAO3, MET18, STH1, AYR1, SIM1, QDR2, QDR1, RPI1, RHO3, HIS5, NUP159,
COX5B, HPM1, SEC24, PFK26, MOB1, DPH1, FMC1, BMT5, LYS12, RSM25, UTP25, ICE2, AVT7, AIM19, KTR7, CAB2, RCI37, SER33, MAM33, SEC6, YIL067C, RNR3, FIS1, EFM4, YRB2,
ARC15, YIL059C, VHR1, MMF1, PCL7, DFG10, NEO1, SYG1, AGE2, CBR1, GVP36, APQ12, TED1, NOT3, CST6, CAP2, BCY1, ULP2, SSM4, EMC5, IRR1, YKE4, RPB3, HIS6, VID28,
SNL1, BAR1, MNT3, TIR3, DOT5, EST3, FAA3, NAS2, EPS1, BET1, INP51, SGN1, MPH1, DJP1, EGH1, PRI1, MSL1, STS1, SQT1, MRS1, SEC11, DAL81, MGA2, LYS1, NRE1,
IRC24, HYR1, GTT1, YIR043C, YIR044C, YJL225C, VTH2, REE1, YJL213W, OPT1, PEX2, NUC1, LAA1, RCY1, ACO2, ELO1, YJL193W, SOP4, RPS14B, SWE1, MNN5, ATG36, MNN11, ATP12, ATG27,
SWI3, KRE9, RFA3, CPS1, TOH1, SET2, QCR8, HAL5, TPK1, CIS3, FAR1, SSY5, FBP26, VPS35, SNA3, SFH5, TIM17, IRC9, RPB4, YUR1, TIF2, LCB3, MRS3, AIM23, URA2,
TRK1, PBS2, NIT2, GCD14, LSM1, ALB1, RPE1, YJL118W, PHO86, NCA3, ASF1, MDV1, GZF3, UTP10, GSH1, BCK1, RNR2, RRN7, APS3, BBC1, YJL017W, TPH3, CCT3, VTC4, RPC17,
NOP9, CCT8, CYR1, COX16, PRE3, AVT1, MRX12, APL1, POL31, SUI2, SPC1, PEX39, GPI14, TMA22, YJR015W, ESS1, TES1, REC107, MDE1, BNA1, RBH2, GEA1, CPR7, RAV1, PET191,
GEF1, URB2, POL32, VPS55, SSC1, TAH11, ANB1, CYC1, UTR1, OSM1, RAD7, YJR056C, CDC8, APS2, NTA1, RPA12, CCT5, ARP3, TOR1, YAE1, RFC2, HAM1, LIA1, OPI3, MOG1,
HOC1, MIR1, AIM24, ACF4, YJR084W, TMH11, STE18, EMC2, BIR1, JSN1, BUD4, FIP1, RPL43B, YJR096W, JJJ3, YUH1, AIM25, RSM26, VPS25, URA8, SOD1, LIH1, CPA2, YMR1, PXP2,
STE24, ILM1, ATP2, VPS70, RSF2, STR2, MNS1, NMD5, XPT1, SGM1, TIM8, MET5, IML1, HOM6, HIR3, IPA1, YJR142W, PMT4, MGM101, BAT2, DAN1, COS5, YKL222C, COS9, URA1,
YRA2, DOA1, SAC1, TRP3, UBA1, EMC3, ADD66, LOS1, EAP1, TOR2, MNN4, PTK1, PEX1, MIA40, MST1, SDS22, ACP1, DPH2, CNB1, HYM1, MTR2, ASH1, SPE1, FAS1, COY1,
LST4, ZRT3, TPO5, SNU114, MRPL38, KKQ8, MCD4, PIR1, ELF1, APE2, RPS27A, RSM22, NNR2, MCR1, SDH1, RPT1, RPC25, MRP8, SDH3, TGL1, MRPL31, CMC1, APL2, OCT1, RCI50,
SHE2, MYO3, PGM1, YPK1, RRN3, VPH2, SBA1, PRR1, RAD27, ABF1, HAP4, AAT1, SEG2, GFA1, APE1, YPF1, MTC2, YKL091C, CYT2, MDH1, VMA5, SMY1, DHR2, PSG1, YKL076C,
AAN1, LHS1, YKL069W, NUP100, YNK1, YET1, MNR2, MSN4, NUP120, TMA19, DEF1, MDM35, ASK1, SFK1, CSE4, ANR2, DCW1, PRI2, SPC42, VPS24, NFU1, PTM1, RGT1, UGP1, TUL1,
TTI1, PAN3, MAK11, SPT23, RAM2, MFI2, SWD2, HCS1, ATP7, PUT3, URB1, ARC19, CCE1, UFD4, LAC1, CAP1, SFT1, RPL14A, BYE1, AUR1, MRP17, DID4, MET14, VPS1, PAP1,
OSH6, MRPL13, RSC4, FOX2, FPT1, PRY2, MIC60, YKR018C, ALY1, DBP7, GCN3, BCH2, SAP190, GMH1, SPO14, DID2, CAF4, SPC34, SHB17, UIP5, PLN1, NAP1, TRK2, HFL1, MRS4,
RHO4, KTR2, LAS1, OAF3, PAM17, CCP1, GPT2, BET3, MET1, YKR070W, DRE2, SIS2, AIM29, TRZ1, MRPL20, OMA1, TGL4, PXL1, SRL3, PTR2, YLL067C, YLL066C, MHT1, GTT2, HSU1,
YCT1, AQY2, FRE6, COF1, LDB18, RPL8B, SDH2, VPS13, GRC3, RIX7, YLL032C, FRA1, ISA1, HSP104, POM33, SPA2, COX19, DPS1, BPT1, EMC6, YEH1, PSR1, MMM1, ORC3, DNM1,
YLR001C, NOC3, SSL1, NSE1, PAM18, PML1, MEU1, POM34, YEH2, IRC25, SED5, ADE16, RAD5, SMF3, YLR036C, COX12, TRX1, STU2, YLR046C, MLO50, EMA19, SPT8, ERG3, MNL2, REX2,
FRS1, BMT6, PER33, SND2, SPC3, FYV7, MEF1, RGR1, LAM6, FMP25, BOS1, SIC1, EMP70, RAX2, ARP6, SMC4, CSF1, GAA1, ALT1, XDJ1, NYV1, IOC2, KIN2, HRT3, ICT1,
MIM2, ERG27, APC9, CDC45, LCL2, SEN2, REA1, REX3, YLR112W, HOG1, AVL9, CLF1, TML25, YPS1, YLR126C, DIP2, ZRT2, CKI1, RKM5, SLS1, DPH6, ACF2, SPE4, SMD3, PEP3,
YLR152C, RNH203, ASP3-1, ASP3-2, ASP3-3, ASP3-4, MAS1, SEC10, APS1, DPH5, RFX1, TFS1, YLR179C, SAM1, VTA1, SKG3, MDL1, ATG26, MMR1, HCR1, UPS1, NCW2, NMT1, PBA1, COQ9,
HRD3, SEC13, PNP1, CLB4, TUB4, FRE1, CCC1, RSA3, IFH1, UCC1, YLR225C, BUR2, ECM22, CDC42, BNA5, EST1, THI7, VPS34, CSC1, GPN3, MAP1, CDD1, ERF2, IRC20, RCK2,
SSP120, CQD2, NDL1, HAP1, GSY2, HSP60, LCB5, VPS63, YPT6, NEJ1, PDR8, SEC22, DCS1, CMG1, YCS4, MCM5, YSH1, YLR278C, PUT7, NNT1, CTS1, YLR287C, MEC3, COQ11, SEC72,
YLR294C, YLR297W, ECM38, EXG1, ACO1, STT4, UBC12, IMH1, MRPL15, YLR317W, BUD6, SFH1, TMA10, NMA1, MID2, RPS25B, NUP2, SGD1, VRP1, FKS1, YLR345W, KAP95, NIT3, LUG1, BUD8,
TAL1, VPS38, DCR2, NMD4, MDM30, ARC18, ROM2, ELO3, VID22, STP3, SEC61, CSR1, SMC6, IKI3, VAC14, REH1, CCW14, CST9, COX8, VPS33, SKI2, DUS3, SFP1, DUS4, GAG1,
UTP21, VIP1, INA1, PUN1, CDC73, YLR419W, URA4, RPN13, DCK1, SPP382, TUS1, TDA5, MAG2, CRN1, SEN1, IMD3, CNA1, TSR2, ECM30, SEC39, ECM7, VMA6, HMG2, LEU3, SST2,
FMP27, PDP3, YLR465C, YRF1-4, YRF1-5, COS3, YML131W, ERO1, COX14, MSC1, RSC9, ERG13, PGA3, TUB3, GTR1, NDI1, YML119W, NAB6, YML116W-A, VAN1, CTK3, BUL2, COQ5, YML108W, URA5,
SEC65, MDM1, NUP188, CAC2, CUE4, TSL1, ARG81, YML096W, GIM5, PRE8, RPM2, UFO1, ALO1, TUB1, TDA9, DUS1, CFF1, CPR3, BET5, HMG1, FPR3, RPL6A, TCB3, COG8, DAK1,
ORC1, TEM1, OGG1, NTE1, HUG1, SML1, CMP2, GAL80, RSE1, GSF2, PRP39, YMD8, CGI121, AMD1, SRC1, NDC1, USA1, YML6, NSE5, APT1, UNG1, OST6, YML018C, PPZ1, TRM9,
UBX2, ERV25, MRPL39, ERG6, GIS4, TRM12, GLO1, YPT7, CDC5, MVP1, TAF4, PLB2, PLB1, ADI1, ANY1, SEC59, ERG5, STB4, FMS1, MAC1, UBC7, MRPL3, PEX12, YMR027W, FAR8,
EIS1, HOF1, ARP9, IMP2, MSN2, CCS1, IOC4, NUP116, ERB1, STV1, BUB2, AAC1, FET3, SAM37, RNA14, ARG7, AEP1, TVP18, IRC21, SDD2, PDS5, SEC14, NAM7, ADH3, SEG1,
PDL32, VBA1, YTA12, YMR090W, AIP1, UTP15, MTG1, YMR099C, MUB1, YPK2, PGM2, ILV2, MYO5, HFD1, FOL3, ASC1, ASI1, YMR119W-A, NCW1, PKR1, EPO1, ECM16, POM152, DPI35, ERG29,
GID8, GAT2, RIM11, SIP5, RPL13B, NDE1, LDO16, SWP1, IMP1, NUP53, YMR155W, AIM36, MRPS8, DNF3, PAH1, MME1, ALD2, EAR1, DDR48, ECM5, MMT1, FPY1, SPT21, CTL1, YMR181C,
SSO2, RTP1, YMR187C, MRPS17, SPG5, ICY1, YMR196W, CIK1, ROT1, TOM40, HFA1, ERG12, YMR209C, MGL2, DML1, EFR3, SCJ1, SKY1, TRS130, ERG8, FSH2, UBP8, MRE11, MRPL44, ORA1,
TAF7, MTF1, PEP5, RNH1, RNA1, BCH1, CUS1, ZRC1, COA6, FAA4, RKR1, GAD1, HOR7, MLO1, COX7, PET111, TRM732, TIF11, TPS3, YMR262W, CUE1, RSN1, PPA2, RRN9, SCS7,
RCE1, BUL1, GPI12, AEP2, ABZ2, HAS1, HER2, GSR1, LCB1, PRC1, LIP1, ADE4, YME2, UBP15, GAS1, PSE1, NIP1, ELP6, TGL3, PRE5, YMR315W, DIA1, ADH6, FET4, YMR321C,
YRF1-6, COS1, RPD3, PEX6, EGT2, PFA3, FIG4, LEM3, KRE1, VNX1, ABH1, PHA2, ATP11, EMW1, RFA2, SKP2, MCK1, MRPS18, BXI1, TOS6, CLA4, MON2, MRX6, RIM21, MSB3,
MID1, SEC21, CUS2, MRPL10, WSC2, ERG24, BOR1, GOR1, TOF1, BNI1, LYP1, PIK1, IST1, YIF1, POL2, ORC5, LTO1, ATX1, DSL1, FOL1, GIS2, MRPL17, VPS75, SLA2, NAR1,
LAP3, KEX2, SIN4, BNI4, CSL4, PDR16, ELA1, URE2, CNM67, SQS1, POP1, ALG9, RAP1, VID27, YNL208W, RTT106, PSY2, NNR1, GCR2, WHI3, CHS1, DUG3, SRP1, UBP10, MRPL19,
NPR1, PBR1, RPS3, MRPL22, TDA7, MDG1, APC1, PSD1, FMP41, SKO1, BNI5, YNL165W, IBD2, CBK1, YGP1, ASI2, PGA1, NSG2, CUZ1, YCK2, RPC31, ALF1, LSM7, SRV2, CPT1,
NRK1, FAR11, SPC98, ESBP6, NMA111, NCS2, DCP2, DMA2, YNL115C, RPC19, CYB5, YNL108C, YAF9, LEU4, POL1, AVT4, MIC27, OCA1, RAS2, PHO23, NST1, RHO2, MKT1, END3, SAL1,
PMS1, SWS2, EOS1, NIS1, MLF3, MSK1, LAT1, RPL16B, FKH2, SUN4, AQR1, MTQ1, GCD10, YNL058C, OCA2, POR1, VAC7, MSG5, COX5A, COG5, SFB2, ALG11, SLM2, LAP2, COG6,
YNL040W, BDP1, GPI15, IDH1, NCE103, SIW14, HHT2, CRZ1, SAM50, FAP1, RCM1, PBI2, PYP1, ASI3, LST8, MRP7, HRB1, PET8, RLP7, DOM34, CIT1, ATG3, LRO1, NRM1, PRP2,
URK1, PHO91, ACC1, TIM23, RCF2, ARE2, YNR021W, SNF12, SEC12, BUD17, ZNG1, SSK2, PPG1, HUB1, ABZ1, ARC35, MRPS12, MRX15, MVD1, LYS9, POP2, NOG2, HOL1, YNR061C, DSE4,
AIF1, CSS3, ENB1, DCP1, NOP8, RRP40, ARG8, RTC1, BSC6, PFK27, HRT1, ALR1, VPS68, MDH2, TRM11, SMF1, RPS19A, RPL18A, MCH4, MSN1, SKM1, MSB4, MDY2, INO4, YOL107W,
NDJ1, ITR2, PKH2, SDD3, WRS1, COQ3, RFC4, TRM10, HAL9, MPD2, DUF1, MHF1, ATG19, IRA2, REX4, BRX1, MDM20, YOL075C, DSC2, THP1, SDH5, NBA1, NUF2, HST1, RIB2,
INP54, MET22, CRT10, APM4, PRS5, MAM3, GPD2, GPM3, THI20, PSH1, DDR2, SPE2, GAL11, GSH2, RRT8, NTG2, NGL1, RPP2A, PRE6, YOL036W, MSE1, TSR4, DIS3, TAT2, TLG2,
CMK2, YOL014W, HRD1, HTZ1, PLB3, CSI2, TOP1, SIN3, PFA4, IZH2, PHO80, RRP6, ALG6, YSP3, UTP23, TSR3, SGT2, SLG1, TIR4, RTS1, YOR015W, ERP4, PET127, HSP10, SFM1,
BUB3, CRS5, AKR2, SHE4, CKB2, WHI2, IRC23, TOM6, DBP5, STD1, RAT1, TMC1, NOB1, ASE1, LPL1, SLD7, CYT1, MSA1, ALG8, GYP1, NRT1, SGO1, CDC21, UFE1, SKI7,
ATX2, DIA2, TGL5, OST3, TCB1, YVC1, VPS21, PTC5, ECM3, CMR2, ARF3, RKI1, YOR097C, NUP1, KTR1, RAS1, OST2, PIN2, LEU9, INP53, CEX1, TRS33, RPO31, RPT5, GCY1,
UBP2, CAT5, IAH1, RGA1, ORT1, YOR131C, VPS17, EFT1, IDH2, SIA1, RUP1, ARP8, LSC1, THI80, ELG1, MDM32, SPP2, SMP3, MRPL23, RPB2, SLP1, ISN1, PUP1, SME1, MTR10,
YRR1, GET4, SEY1, SWT1, RPS28A, GLN4, LCB4, DCS2, MED4, ALE1, HEM15, SER1, TUF1, ULS1, SLK19, LIP5, MCA1, BFR1, MRM1, DED1, GEP3, RET1, PTP2, NPT1, MGM1,
STE4, SAS5, AIM41, RFC1, STE13, RCN2, MCT1, ODC2, DSC3, ISU2, HER1, MCP1, WTM2, WTM1, MKK1, MGE1, DFR1, YOR238W, ABP140, MET7, PUS7, ESA1, DGA1, ENV9, CLP1,
TUM1, NAT5, SEC63, TRE2, GCD1, RPN8, GPN2, DSE3, HRK1, PAC1, VPH1, FSF1, MOD5, RIM20, FSH3, PLP2, YOR283W, RDL2, RRP36, MPD1, SNF2, YPK9, RRS1, YOR296W, TIM18,
MBF1, BUD7, RAX1, BIL1, MCH5, SLY41, SNU66, DGK1, COT1, FAA1, HSH49, GNT1, PMT3, PRO2, FRT1, MYO2, PDR10, SCD5, VMA4, ALA1, KRE5, TEA1, RPA190, REV1, PYK2,
TFB6, SOG2, MSC6, GDS1, CIR2, SNX3, PDE2, PRT1, PRE10, PIP2, SCP1, MRS6, NDD1, ALD4, GDH1, ATF1, YOR385W, FEX1, PAU21, YRF1-7, FEX2, SAM3, SAM4, PLC1, DIM1,
DIP5, FUM1, CUB1, APM1, BBP1, VIK1, YAH1, ATG41, GYP5, RBD2, YPL245W, HUT1, IQG1, CIN2, HSP82, ENV7, RVB2, VMA11, SSO1, CET1, ALG5, CHP1, MMT2, FMP40, FLC1,
RPL1A, SAR1, CBP3, THI6, PUS1, NIP7, RKM1, TYW1, PGC1, TPK2, ETL1, OXR1, APL5, POS5, MRN1, RTC6, RTT10, TCO89, PPQ1, CBC2, CUP9, TRE1, SPT14, MRPL40, DAP1,
MEX67, SVS1, YPL162C, BEM4, PET20, AIM44, PEP4, RRD2, PRP46, YPL150W, ATG5, NOP53, KES1, POC4, MKK2, UME1, GIP3, ISU1, ODC1, RDS2, COX11, RPL5, TAF14, TBF1, HHO1,
NAN1, KAP120, TFB2, VPS30, MRP51, IDI1, HOS3, BEM3, PEX25, GDE1, SYH1, MSD1, ELP4, ATG21, INA17, MGR2, EEB1, SEC62, NOG1, SSU1, GLR1, RLM1, YDC1, ELP3, BRO1,
SEN54, MOT1, RPS9A, ATP4, GPI2, GCR1, YTA6, YPL071C, HTC1, VPS28, TIM50, ALD6, GRX5, PDR12, SUR1, LGE1, KTR6, OAZ1, MNN9, DIG1, CAM1, SGF11, ELC1, VPS16, MRX11,
YPL039W, SUV3, ERG10, SKS1, RMI1, MET12, RAD1, ULP1, SWI1, HST2, CIP1, MRPS16, RRP12, RET3, RQC2, NCR1, LSP1, ULA1, SNF8, AIM45, ICL2, HAA1, SUT2, MRX21, TIF6,
DSS4, ATP20, AGC1, SDD4, EAF3, YME1, APL4, NTO1, SRO7, HTS1, ARP7, VMA13, ERV2, TIP41, PUF2, RPL43A, THP3, TAH18, ATG11, NHP6A, YPR053C, TFB4, BRR1, YMC1, ARO7,
FCY1, ISA2, MED1, YPR071W, NOT5, LTP1, TKL1, OPY2, GRS2, YPR084W, ASA1, SUA7, YPR090W, NVJ2, RDS3, SYT1, LEC1, TMH18, MRPL51, SNT309, PRE2, COG4, ISR1, YTH1, RPN7,
GLD1, RPC40, MRD1, PIS1, ALE2, RGC1, HOB2, MRI1, CLB2, CLB5, AXL1, CTR1, YLH47, ANT1, NAT3, MSS18, CTF4, RRP9, MEP3, LOA1, KAR3, NOC4, YPR146C, YPR147C, YPR148C,
NCE102, MAY24, PIN3, TPO3, CUR1, KRE6, GPH1, SGV1, ORC4, TIF3, MMS1, JIP5, BSP1, YPR172W, VPS4, CSA1, DPB2, BET2, PRP4, AOS1, SEC23, DPM1, ATG13, PZF1, RPO26,
MLC2, RPC82, QCR2, SGE1, ARR1, YPR203W, COX1, AI5_ALPHA, ATP6, OLI1, ECM1, CNE1, GPB2, PEX22, FLC2, OAF1, AIM2, GEM1, BOL3, BOL1, PTA1, ERV46, CDC24, CLN3, CYC3,
RBG1, FUN12, FUN19, POP5, SNC1, MYO4, FRT2, DRS2, LTE1, PMT2, FUN26, CCR4, ATS1, FUN30, TPD3, NTG1, SYN8, DEP1, CYS3, SPO7, FUN14, ERP2, VPS8, TFC3, NUP60,
ERP1, SWD1, RFA1, SEN34, BUD14, PAU7, UIP3, KTD1, DFP2, PRM9, OSH1, IMD1, YBL113C, YBL111C, MIX23, PKC1, SEA4, RTG3, SFT2, ECM21, ATP1, MRX3, ROX3, MAP2, MRP21,
AVT5, TEL1, BOI1, CDC27, YBL083C, ALG3, NUP170, ATG8, SSA3, KTI11, AST1, PRS4, UBP13, PRX1, KIP1, SKT5, SHP1, PTH2, PTC3, YBL055C, SAS3, PIN4, SEC17, EDE1, COR1,
FUI1, PRE7, ERD2, URA7, MRPL16, APL3, YBL036C, POL12, STU1, YBL029C-A, LSM2, NCL1, MCM2, PIM1, HAP3, RFT1, ACH1, RRN6, SCT1, ALK2, HIR1, LDB7, PDR3, HTA2, HTB2,
ECM15, NTH2, RER2, COQ1, GPI18, RCR1, UGA2, FLR1, IPP1, YBR013C, GRX7, MNN2, CPP1, KAP104, FUR4, POA1, CHS3, SCO2, OLA1, ETR1, YPK3, CDS1, PDX3, CSG2, SCO1,
CHS2, ATP3, FAT1, CST26, TCM62, ZTA1, REB1, RFS1, YBR053C, YRO2, PRP6, MRX18, MUM2, UBP14, TSC3, AKL1, ORC2, TRM7, YBR062C, CNM1, TIP1, BAP2, ALG14, YBR071W, HSP26,
RDH54, PFF1, YBR075W, SLM4, ECM33, SEC18, SPT7, UBC4, TEC1, MIS1, AAC3, YBR085C-A, RFC5, POL30, KHA1, TOK1, SRS2, GWT1, TRL1, EXO70, ALY2, IML2, ARP4, SCP160, PRY1,
PRY3, NET1, SMC3, PSF2, ARG2, UTP18, YJL068C, MPM1, DLS1, LAS21, BNA3, IKS1, ZAP1, LOG1, TIM54, PEP8, IRC8, MTR4, UBX6, AIM22, GYP6, MHP1, NSP1, NUP192, SNX4,
KAR2, BET4, MAD2, VPS53, ECM19, SDC25, YPR204W, CSH1, LYS20, YEL076C, YIL082W-A, LYS21, YRF1-8, AAP1

Microarray analysis - WT vs TF Deletion (indirect evidence; Kelley 2009, PMID 19503593). Strain BY4741. Condition: Single colony overnight growth in 10 mL of YPD at 30°C resuspended in 100 mL of YPD media at an OD600 of 0.1 and placed in an orbital shaker at 30°C. Yeast cells grown to OD600 0.6 and treated with 0.1 mM H2O2 for 45 minutes. Transcription factor gene deletion. Genes negatively regulated (3327):
NHP6B, YBR090C, TIM12, PHO3, PHO5, PBY1, RXT2, YBR096W, VPS15, FES1, EXO84, SIF2, VID24, SND3, CMD1, ALG1, YSA1, CYC8, RAD16, LYS2, MUD1, GRS1, MRPL36, PTC4, TPS1,
VMA2, OPY1, SHE3, CCZ1, HSL7, MEC1, YBR137W, ATG42, IRA1, BMT2, MAK5, SUP45, ADH5, MRPS9, ARA1, TBS1, APD1, RIB7, RPB5, CNS1, ICS2, AMN1, IFA38, CDC28, TOS1,
YSY6, EXO5, ARL1, UBS1, TYR1, PEX32, SSE2, NPL4, SEC66, SMY2, ECM31, EHT1, FZO1, MBA1, RIM2, MED8, AIM4, MSI1, PGI1, YBR197C, TAF5, KTR4, BEM1, DER1, MCM7,
LDH1, KTR3, DUR12, ERV15, AME1, NGR1, SDS24, HPC2, YBP1, PYC2, YBR220C, PDB1, PCS60, MCX1, ROT2, OM14, SWC5, DAD3, ARC40, VHC1, ABD1, PRP5, YBR242W, ALG7, GPX2,
ISW1, RRT2, ENP1, HIS7, ARO4, MRPS5, SRB6, TRS20, MTC4, RIB5, POP4, SHG1, RGD1, MIC12, YPT10, TSC10, SDH8, EFM2, HSM3, UBX7, CHK1, PPS1, DUG2, MRPL27, SSH1,
APE3, YBR287W, APM3, BSD2, CTP1, VBA2, PCA1, MAL31, COS2, CHA1, VAC17, KRR1, PRD1, PEX34, KAR4, PBN1, LRE1, APA1, KTA1, POF1, EMC1, GLK1, GID7, ATG22, GFD2,
GRX1, LSB5, RRP7, HIS4, AGP1, YCL021W-A, NFS1, BUD3, GBP2, SGF29, ILV6, STP22, YCL002C, RER1, CDC10, MRPL32, YCP4, CIT2, SAT4, RVS161, ADP1, CTO1, RBP95, CWH43, MAK31,
HSP30, YCR023C, RHB1, FEN2, RIM1, SYP1, BPH1, SNT1, RRP43, RBK1, PHO87, TAF2, YCR043C, PER1, ARE1, RSC6, THR4, CTR86, PWP2, TAH1, TVS1, SED4, CPR4, IMG2, RSA4,
SSK22, SOL2, ERS1, FUB1, PAT1, AHC2, TRX3, TUP1, ABP1, FIG2, YCR090C, MSH3, CDC39, CDC50, OCA4, COS7, YDL241W, LRG1, AIM6, PHO13, YPD1, GYP7, MFG1, OST4, BRE4,
SSB1, HO, GCS1, SHS1, WHI4, DTD1, TIM22, GDH2, SHR3, GLE1, YCX1, HEM3, ACK1, MRPL11, TRM8, MGT1, GGC1, SEC31, SNF3, NUS1, ARF1, UFD2, RBS1, PPH22, VMA1,
INH1, AIT1, PCL9, DLD2, GID12, AIR2, DLD1, PAR32, GLT1, UGA3, SFA1, NRP1, FAP7, CDC36, CDC9, DHH1, STE7, YDL158C, DMO2, CLB3, SAS10, RPN5, LDB17, COP1, YDL144C,
CCT4, CRD1, BPL1, ARF2, RDI1, PPH21, SRF1, STF1, VCX1, PCL2, CDC48, HNT1, YDL124W, SNA4, UBP1, EXP1, YFH1, CYK3, NUP84, IWR1, TRM3, RRP42, TMA17, KIN28, PHO2,
QRI1, POL3, DUN1, BUG1, SNU23, RPN6, PMT1, PMT5, SRP14, UBX3, RAM1, NUR1, ASM4, YDL086W, YDL085C-A, SUB2, RPP1A, THI3, MDH3, VAM6, RXT3, BRE1, AHK1, YET3, CBS1,
COX9, IDP1, UBC9, SYO1, TSR1, USO1, MBP1, PSA1, MCH1, STP4, SIT4, NPC2, MRP10, FAD1, NAT1, PUS9, GPR1, DBP10, PRP9, ARP2, MRX9, RTK1, GPD1, GPM2, RPN4,
OSH2, ERP3, TSC13, NOP1, SLX5, GRX6, APC11, RPT2, PTC1, MED2, ATP16, MCD1, NHP10, RMD1, NTH1, YRB1, MAF1, SOK1, TRP1, SNQ2, RAD61, DAD1, KCS1, DAS2, FAL1,
ATG31, SES1, NSI1, VPS54, REG1, MIX14, PST2, MRH1, LYS14, ARO3, EHD3, KRS1, ENA2, ENA1, RSM10, HEM13, RPC11, BAP3, HEM12, DET1, DBF4, CDC34, PST1, YOS9, TGL2,
UBC5, YDR061W, LCB2, AIM7, RPS13, OCA6, DOA4, PAA1, IPT1, SNF11, TPS2, PPH3, PET100, TFB5, VPS41, RRP8, TVP23, SSS1, RRP1, VTC5, ILT1, RLI1, UBC13, DNF2, YDR094W,
GIS1, MSH6, GRX3, BMH2, TVP15, ARX1, STE5, TMS1, TMN2, TRS85, YDR109C, ALT2, PDS1, MRPL1, TMA64, VBA4, TRM1, KIN1, ARO1, MTC5, SAC6, YDR131C, YCF1, RGP1, HPR1,
MTQ2, DOP1, PEX7, MKC7, TAF12, SWI5, EKI1, KGD2, NUM1, CTH1, GIR2, HOM2, SAC3, SSY1, ACL4, NBP2, CWC15, TRM82, SEC5, TAF10, CDC37, STB3, SEC7, HSP42, SUP35,
ARG82, HMO1, RSM24, NGG1, UBC1, SDH4, NVJ3, CDC1, PLP1, ATC1, SND1, CCT6, SLY1, RVB1, HST4, NUP42, REF2, CAB5, RKM2, VPS64, SPC19, RAV2, COQ4, MSC2, EBS1,
UME6, MSS4, CPP2, GCD6, TCP1, UPC2, AHA1, ADR1, RAD9, MFB1, GTB1, YDR222W, HTB1, HTA1, ADK1, SIR4, PCF11, COX20, HEM1, RTN1, LYS4, PRP42, FMN1, MRPL7, SEC26,
SNU56, PRP28, PEX5, MNN10, TRS23, YDR248C, PAM1, CHL4, HSP78, SWM1, EXG2, YDR262W, AKR1, HEL2, CIA1, CCC2, GLO2, TLD1, PMP3, RNH202, RRP45, PHM6, MRX10, GCN2, DPP1,
MGP12, INM2, NSE3, RTT103, HRQ1, SRP101, SSD1, DPL1, MHR1, SUR2, ATP5, CFT1, GPI11, RSC3, HNT2, PFU1, PMT7, SRB7, SSF2, PIB1, OMS1, MCM21, YFT2, SWA2, ASP1,
MRPL35, TIM11, UTP4, YCG1, YSP2, SKP1, PEX3, UBX5, GPI8, RQC1, SWR1, MSN5, MRX8, MRPS28, FCF1, HXT7, HXT6, SVF1, MRP1, YPS7, ATP22, SBE2, YPQ2, TRR1, TRP4,
SPC110, CNL1, GGA1, EAF1, TFC6, ESC2, CDC40, KEI1, YPR1, XRS2, DXO1, CTS2, VPS74, FRQ1, BCS1, ARH1, ATP17, RGA2, SDH6, YRA1, ATO3, EFT2, CIN10, RVS167, SAC7,
UBA2, IAT4, SPT3, SHE9, RPT3, SXM1, NCB2, UTP5, HPT1, URH1, RPB7, PDR15, TRS120, ADE8, STE14, DFM1, ERD1, YDR415C, SYF1, SIP1, CAD1, DYN2, RPN9, BNA7, TIF35,
CYM1, NPL3, YDR433W, GPI17, PPM1, THI74, LRS4, DOT1, SSN2, YDR444W, ADA2, UTP6, RPS18A, YHP1, PPN1, GUK1, NHX1, TOM1, HEH2, PFA5, MFA1, SPP41, PKH3, TLG1, UGO1,
RPL27B, PRP3, YDR474C, SNF1, SNM1, DIG2, PHO8, KRE2, VPS72, RIB3, SLD5, PKH1, RSM28, VPS3, PUF6, ITR1, SEC20, LCD1, SAM2, LPP1, SPG3, PSP1, GMC1, GIN4, GNP1,
SDH7, EMI1, GRX2, YDR514C, SLF1, EMI2, GRH1, EUG1, FPR2, URC2, AGE1, SNA2, RBA50, HLR1, QCR7, APA2, CAB1, HSP31, PAD1, FDC1, YDR541C, YRF1-1, YEL075C, YEL074W, YEL068C,
PRB1, PCM1, HAT2, POL5, MAK10, AFG1, VMA8, RML2, TCA17, FRD1, GLY1, GTA1, GDA1, UTR2, UTR4, RAD23, MCM3, SPF1, BUD16, VMA3, YEL025C, RIP1, GEA2, TIM9, GTT3,
NPP2, EDC3, VAC8, GCN4, YEA6, VAB2, YEA4, GIM4, WBP1, MNN1, PMI40, FMP52, YND1, NUG1, TMA20, SEC3, NTF2, YER010C, PRE1, PRP22, HEM14, BIM1, AFG3, ISC1, GPA2,
RPN3, SRB4, PRO3, YAT2, GCD11, CHO1, GAL83, YPT31, FIR1, EDC2, GLN3, MXR1, SAH1, ERG28, SAP1, CAJ1, ISD11, TPA1, RSM18, HOM3, PIC2, HIS1, FCY2, HMF1, PCL6,
FCY21, CEM1, THO1, VHR2, RGI1, ARG56, TDA2, VTC1, ALD5, RPS24A, YOS1, PTP3, YER076C, MRX1, ICP55, AIM9, GET2, ILV1, AIM10, SBH1, PTC2, TRP2, MET6, IES5, TSC11,
PUP3, PRS2, UBC6, NUP157, GLE2, FLO8, SWI4, TMN3, BOI2, SPR6, SLX8, SHO1, AVT6, SCS2, GLO3, YCK3, DSE1, RSP5, NSA2, LCP5, SAK1, COM2, PMD1, GLC7, YER134C,
GDI1, EMP65, COX15, UBP5, LSM5, SCC4, SPT15, PEA2, SPI1, UBP3, YER152C, OXA1, BEM2, COG3, GCG1, CHD1, DNF1, BCK2, CCA1, RPH1, RAD3, BRR2, RAD24, GRX4, ECM32,
PDA1, ISC10, FMP10, FAU1, YER186C, YER189W, YRF1-2, YFL065C, COS4, AAD6, ALR2, SWP82, EMP47, RGD2, SEC53, FET5, ACT1, YPT1, TUB2, RPO41, MOB2, RIM15, HAC1, CAK1, CAF16,
GYP8, STE2, BST1, BUD27, FRS2, LPD1, GNA1, HSP12, CDC4, SMC1, BLM10, SEC4, VTC2, DEG1, NIC96, YPI1, RPN11, SAD1, YFR006W, GCN20, UBP6, MIC19, CMK1, GSY1, YFR018C,
FAB1, CSS2, ATG18, ROG3, LSB3, HIS2, CDC14, MET10, SMC2, QCR6, RSC8, IRC5, OSW7, SAP155, ERJ5, KEG1, DUG1, MRX20, BNA6, KGD4, PRE4, RET2, RPN12, HXK1, IRC7,
MNT2, ADH4, ZRT1, HXK2, RTG2, PDE1, BRR6, RAI1, GUS1, TAD1, ANK1, KAP114, CSE1, MTO1, SEC15, TAN1, EMC4, SAP4, SHE10, OST5, VRG4, SDT1, NIF3, BOL2, MDM34,
SKI8, NCS6, YPT32, SPT16, CHC1, MCM6, EMP24, MDS3, DSD1, COX13, CDC55, COX4, TPN1, GTS1, MPT5, XRN1, NUP49, ROK1, SUA5, PMR1, CUP2, RAD54, SUT1, YIP5, AIM14,
YGL159W, ARI1, AMS1, CDC43, PEX14, INO80, ARO2, RPL9A, TIP20, ROG1, MRF1, GPI10, HUL5, YGL140C, SEC27, RPL1B, PCL10, ITC1, CEG1, RSM23, SCS3, MET13, MON1, NAB2, PRP43,
COQ8, CDC20, SNF4, YGL114W, TAF6, NSA1, RMD9, MLC1, ARC1, YGK1, SEH1, LSG1, USE1, SRM1, VPS45, PAN2, SPC105, NUP145, NBP35, MMS2, MAD1, GUP1, SCY1, MIY3, MPC1,
KXD1, DBP3, HNM1, RPL7A, RPB9, MNP1, NPY1, SGF73, ALG2, MRH4, PUS2, PYC1, YBP2, RAD6, GEP7, SDS23, ERV14, PRM8, TYW3, RPT6, ALG13, RNA15, HEM2, OCH1, PNC1,
VIR1, AGA2, RPL24A, SCW11, CWH41, PIB2, STT3, ALK1, GET1, CKB1, ATE1, KAP122, PUF4, PDR1, SCL1, LEU1, PMC1, COG7, RPN14, CDH1, ERP6, ERG26, EFM5, SWC4, CUL3,
ECT1, STF2, SEC9, NMA2, YGR011W, MSB2, EAT1, UGA1, THG1, YGR026W, RPS25A, MSP1, ERV1, POP6, IMO32, GSC2, TIM21, CAX4, ORM1, KSS1, BUD9, RME1, TAM41, TFC4, SCM4,
